An enzyme

This enzyme is Transferred to 1.14.14.31.
EC 1.14.13.207
Class: Oxidoreductases > Acting on paired donors, with incorporation or reduction of molecular oxygen > With NADH or NADPH as one donor, and incorporation of one atom of oxygen into the other donor

Comment:
* Transferred entry: ipsdienol synthase. Now EC 1.14.14.31, ipsdienol synthase

History:
* EC 1.14.13.207 created 2015, deleted 2016
